MNXR160713: Phytoene:plastoquinone oxidoreductase

Reaction: 9,15,9-tricis-zeta-Carotene (MNXM1094247) + 2 Plastoquinol (MNXM145595) = all-trans-phytoene (MNXM1370263) + 2 Plastoquinone (MNXM145596)
Not balanced or not checked.
Compounds:
- 9,15,9-tricis-zeta-Carotene (MNXM1094247; biggM:tczcaro)
- Plastoquinol (MNXM145595; biggM:pqh2)
- all-trans-phytoene (MNXM1370263; chebi:8191), C40H64, charge 0, SMILES CC(C)=CCC/C(C)=C/CC/C(C)=C/CC/C(C)=C/C=C/C=C(\C)CC/C=C(\C)CC/C=C(\C)CCC=C(C)C
- Plastoquinone (MNXM145596; biggM:pq)

The same reaction in each source database:
- BiGG PHYPQOX_h (Phytoene:plastoquinone oxidoreductase): 2 Plastoquinol + 9,15,9-tricis-zeta-Carotene = All-trans-Phytoene + 2 Plastoquinone
